CYS3 (SGD:S000000010)
GO-CAM causal activity model. Organism: Saccharomyces cerevisiae S288C.

Annotated activities:
- CYS3 has cystathionine gamma-lyase activity [direct assay, mutant phenotype: PMID 10509018, PMID 1577698, PMID 8366024]
- CYS3 has cysteine-S-conjugate beta-lyase activity [direct assay: PMID 29436228]
- CYS3 acts in positive regulation of hydrogen sulfide biosynthetic process [direct assay: PMID 31582588]
- CYS3 acts in L-cysteine biosynthetic process [mutant phenotype: PMID 10509018, PMID 8366024]
Other statements:
- CYS3 (located in cytoplasm) [high throughput direct assay: PMID 14562095]
- CYS3 (located in cytoplasm) [high throughput direct assay: PMID 22842922]
- CYS3 (located in nucleus) [high throughput direct assay: PMID 22842922]